Organism: Nocardioides sp. (strain ATCC BAA-499 / JS614)

Sub-pathway: heme O from protoheme
Step 1 of 1: Protoheme IX farnesyltransferase, gene ctaB (Noca_2542), UniProt A1SJR1, EC 2.5.1.141
  heme b + (2E,6E)-farnesyl diphosphate + H2O = Fe(II)-heme o + diphosphate [RHEA:28070]
  Location: Cell membrane; Multi-pass membrane protein
  Function: Converts heme B (protoheme IX) to heme O by substitution of the vinyl group on carbon 2 of heme B porphyrin ring with a hydroxyethyl farnesyl side group.
  Evidence for the pathway: by sequence model

Pathway: heme O biosynthesis (porphyrin-containing compound metabolism) in Nocardioides sp. (strain ATCC BAA-499 / JS614).
